Cinacalcet Drug Metabolism Action Pathway (SMP0143442, PW145110)

Organism: Homo sapiens
Category: Metabolite Pathway / Drug Action

Compounds and other labels in the diagram:
Cinacalcet